SynGO synapse annotation of Ppp2r1a
Organism: Mus musculus
Type: Gene Ontology causal activity model
Rationale: The authors used synaptosomes derived from vGlut-Venus knockin mice to enrich for glutamatergic presynaptic terminals. Mass spectrometry was performed to detect protein content, which identified PPP2R1A. Although this method favors the detection of presynaptic proteins, postsynaptic or extrasynaptic localization of PPR2R1A cannot be excluded with this method. 31/8/2017 Pim - Protein found under name: alpha isoform of regulatory subunit A, protein phosphatase 2 gi|8394027. Experimental description: Our S-synaptosome preparation was adapted from two previously published protocols (Hebb & Whittaker, 1958; Huttner et al, 1983). Briefly, forebrains of one or two mice were homogenized in 4 ml of ice-cold homogenization buffer (0.32 M Sucrose, 4 mM HEPES pH 7.4, 1 μM PMSF, 1 μg/ml Aprotinin, 1 μg/ml Leupeptin) using a 5-ml glass-Teflon homogenizer with 12 gentle strokes.

Annotated activities:
1. activity of Ppp2r1a [PMID 24413018]
   occurs in: synapse (part of glutamatergic synapse (part of forebrain)) [PMID 24413018]

Gene products: Ppp2r1a